Relations of Homo sapiens SIGLEC14 in Comparative Toxicogenomics Database, through Pathway Commons

SIGLEC14 is affected by Aflatoxin B2 alpha [PMID 30157460]; benzo[a]pyrene [PMID 27901495, 30157460]; benzo[e]pyrene [PMID 30157460]; butanal [PMID 26079696]; cisplatin [PMID 27392435]; methapyrilene [PMID 30157460]; propanal [PMID 26079696]; valproic acid [PMID 29154799].